MNXR168838: sphingolipid 8-(E/Z)-desaturase

Reaction: 2 Fe(II)-[cytochrome b5] (MNXM1090125) + an N-acyl-(4R)-4-hydroxysphinganine (MNXM1107874) + O2 (MNXM735438) = 2 Fe(III)-[cytochrome b5] (MNXM1090126) + a (4R,8E)-4-hydroxysphingenine ceramide (MNXM7267) + 2 H2O (WATER)
Not balanced or not checked.
Compounds:
- Fe(II)-[cytochrome b5] (MNXM1090125; rheaG:10438)
- an N-acyl-(4R)-4-hydroxysphinganine (MNXM1107874; chebi:31998), C19H38NO4*, charge 0, SMILES [*]C(=O)N[C@@H](CO)[C@H](O)[C@H](O)CCCCCCCCCCCCCC
- O2 (MNXM735438; chebi:15379), O2, charge 0, SMILES O=O
- Fe(III)-[cytochrome b5] (MNXM1090126; rheaG:10439)
- a (4R,8E)-4-hydroxysphingenine ceramide (MNXM7267; chebi:50934), C19H36NO4*, charge 0, SMILES [*]C(=O)N[C@@H](CO)[C@H](O)[C@H](O)CCC/C=C/CCCCCCCCC
- H2O (WATER; mnx:WATER), H2O, charge 0, SMILES [H]O[H]
EC numbers: 1.14.19.29 (sphingolipid 8-(E/Z)-desaturase)

The same reaction in each source database:
- Rhea 46268: an N-acyl-(4R)-4-hydroxysphinganine + 2 Fe(II)-[cytochrome b5] + O2 + 2 H(+) = a (4R,8E)-4-hydroxysphingenine ceramide + 2 Fe(III)-[cytochrome b5] + 2 H2O
